Organism: Pseudomonas aeruginosa PAO1
Location: Cytoplasmic
Specific function: protein binding

Gene Ontology
Function: protein binding

Protein: probable glutathione S-transferase (PA1890)